Apolipoprotein C-II (gene APOC2, UniProt P02655, HMDBP10985, locus 19q13.2); also called Apo-CII, ApoC-II, Apolipoprotein C2

Organism: Homo sapiens
Location: Secreted
General function: Involved in enzyme activator activity
Specific function: Component of the very low density lipoprotein (VLDL) fraction in plasma, and is an activator of several triacylglycerol lipases. The association of APOC2 with plasma chylomicrons, VLDL, and HDL is reversible, a function of the secretion and catabolism of triglyceride-rich lipoproteins, and changes rapidly
Domains: Apo-CII (PF05355)

Associated metabolites:
TG(10:0/10:0/10:0); TG(16:0/16:0/16:0); TG(16:0/16:0/18:0); TG(16:0/16:0/20:0); TG(16:0/16:0/16:1(9Z)); TG(16:0/16:0/18:1(9Z)); TG(16:0/16:0/20:1(11Z)); TG(16:0/16:0/18:2(9Z,12Z)); TG(16:0/16:0/20:4(5Z,8Z,11Z,14Z)); TG(16:0/18:0/18:0); TG(16:0/18:0/20:0); TG(16:0/18:0/18:1(9Z)); TG(16:0/18:0/20:1(11Z)); TG(16:0/18:0/18:2(9Z,12Z)); TG(16:0/18:0/20:4(5Z,8Z,11Z,14Z)); TG(16:0/20:0/20:0); TG(16:0/20:0/20:1(11Z)); TG(16:0/20:0/20:4(5Z,8Z,11Z,14Z)); TG(16:0/16:1(9Z)/18:0); TG(16:0/16:1(9Z)/20:0); TG(16:0/16:1(9Z)/16:1(9Z)); TG(16:0/16:1(9Z)/18:1(9Z)); TG(16:0/16:1(9Z)/20:1(11Z)); TG(16:0/16:1(9Z)/18:2(9Z,12Z)); TG(16:0/16:1(9Z)/20:4(5Z,8Z,11Z,14Z)); TG(16:0/18:1(9Z)/20:0); TG(16:0/18:1(9Z)/18:1(9Z)); TG(16:0/18:1(9Z)/20:1(11Z)); TG(16:0/18:1(9Z)/18:2(9Z,12Z)); TG(16:0/18:1(9Z)/20:4(5Z,8Z,11Z,14Z)); TG(16:0/20:1(11Z)/20:1(11Z)); TG(16:0/20:1(11Z)/20:4(5Z,8Z,11Z,14Z)); TG(16:0/18:2(9Z,12Z)/20:0); TG(16:0/18:2(9Z,12Z)/20:1(11Z)); TG(16:0/18:2(9Z,12Z)/18:2(9Z,12Z)); TG(16:0/18:2(9Z,12Z)/20:4(5Z,8Z,11Z,14Z)); TG(16:0/20:4(5Z,8Z,11Z,14Z)/20:4(5Z,8Z,11Z,14Z)); TG(18:0/18:0/18:0); TG(18:0/18:0/20:0); TG(18:0/18:0/18:1(9Z)); TG(18:0/18:0/20:1(11Z)); TG(18:0/18:0/18:2(9Z,12Z)); TG(18:0/18:0/20:4(5Z,8Z,11Z,14Z)); TG(18:0/20:0/20:0); TG(18:0/20:0/20:1(11Z)); TG(18:0/20:0/20:4(5Z,8Z,11Z,14Z)); TG(18:0/18:1(9Z)/20:0); TG(18:0/18:1(9Z)/18:1(9Z)); TG(18:0/18:1(9Z)/20:1(11Z)); TG(18:0/18:1(9Z)/18:2(9Z,12Z)); TG(18:0/18:1(9Z)/20:4(5Z,8Z,11Z,14Z)); TG(18:0/20:1(11Z)/20:1(11Z)); TG(18:0/20:1(11Z)/20:4(5Z,8Z,11Z,14Z)); TG(18:0/18:2(9Z,12Z)/20:0); TG(18:0/18:2(9Z,12Z)/20:1(11Z)); TG(18:0/18:2(9Z,12Z)/18:2(9Z,12Z)); TG(18:0/18:2(9Z,12Z)/20:4(5Z,8Z,11Z,14Z)); TG(18:0/20:4(5Z,8Z,11Z,14Z)/20:4(5Z,8Z,11Z,14Z)); TG(20:0/20:0/20:0); TG(20:0/20:0/20:1(11Z)); TG(20:0/20:0/20:4(5Z,8Z,11Z,14Z)); TG(20:0/20:1(11Z)/20:1(11Z)); TG(20:0/20:1(11Z)/20:4(5Z,8Z,11Z,14Z)); TG(20:0/20:4(5Z,8Z,11Z,14Z)/20:4(5Z,8Z,11Z,14Z)); TG(16:1(9Z)/18:0/18:0); TG(16:1(9Z)/18:0/20:0); TG(16:1(9Z)/18:0/18:1(9Z)); TG(16:1(9Z)/18:0/20:1(11Z)); TG(16:1(9Z)/18:0/18:2(9Z,12Z)); TG(16:1(9Z)/18:0/20:4(5Z,8Z,11Z,14Z)); TG(16:1(9Z)/20:0/20:0); TG(16:1(9Z)/20:0/20:1(11Z)); TG(16:1(9Z)/20:0/20:4(5Z,8Z,11Z,14Z)); TG(16:1(9Z)/16:1(9Z)/18:0); TG(16:1(9Z)/16:1(9Z)/20:0); TG(16:1(9Z)/16:1(9Z)/16:1(9Z)); TG(16:1(9Z)/16:1(9Z)/18:1(9Z)); TG(16:1(9Z)/16:1(9Z)/20:1(11Z)); TG(16:1(9Z)/16:1(9Z)/18:2(9Z,12Z)); TG(16:1(9Z)/16:1(9Z)/20:4(5Z,8Z,11Z,14Z)); TG(16:1(9Z)/18:1(9Z)/20:0); TG(16:1(9Z)/18:1(9Z)/18:1(9Z)); TG(16:1(9Z)/18:1(9Z)/20:1(11Z)); TG(16:1(9Z)/18:1(9Z)/18:2(9Z,12Z)); TG(16:1(9Z)/18:1(9Z)/20:4(5Z,8Z,11Z,14Z)); TG(16:1(9Z)/20:1(11Z)/20:1(11Z)); TG(16:1(9Z)/20:1(11Z)/20:4(5Z,8Z,11Z,14Z)); TG(16:1(9Z)/18:2(9Z,12Z)/20:0); TG(16:1(9Z)/18:2(9Z,12Z)/20:1(11Z)); TG(16:1(9Z)/18:2(9Z,12Z)/18:2(9Z,12Z)); TG(16:1(9Z)/18:2(9Z,12Z)/20:4(5Z,8Z,11Z,14Z)); TG(16:1(9Z)/20:4(5Z,8Z,11Z,14Z)/20:4(5Z,8Z,11Z,14Z)); TG(18:1(9Z)/20:0/20:0); TG(18:1(9Z)/20:0/20:1(11Z)); TG(18:1(9Z)/20:0/20:4(5Z,8Z,11Z,14Z)); TG(18:1(9Z)/18:1(9Z)/20:0); TG(18:1(9Z)/18:1(9Z)/18:1(9Z)); TG(18:1(9Z)/18:1(9Z)/20:1(11Z)); TG(18:1(9Z)/18:1(9Z)/18:2(9Z,12Z)); TG(18:1(9Z)/18:1(9Z)/20:4(5Z,8Z,11Z,14Z)); TG(18:1(9Z)/20:1(11Z)/20:1(11Z)); TG(18:1(9Z)/20:1(11Z)/20:4(5Z,8Z,11Z,14Z)); TG(18:1(9Z)/18:2(9Z,12Z)/20:0); TG(18:1(9Z)/18:2(9Z,12Z)/20:1(11Z)); TG(18:1(9Z)/18:2(9Z,12Z)/18:2(9Z,12Z)); TG(18:1(9Z)/18:2(9Z,12Z)/20:4(5Z,8Z,11Z,14Z)); TG(18:1(9Z)/20:4(5Z,8Z,11Z,14Z)/20:4(5Z,8Z,11Z,14Z)); TG(20:1(11Z)/20:1(11Z)/20:1(11Z)); TG(20:1(11Z)/20:1(11Z)/20:4(5Z,8Z,11Z,14Z)); TG(20:1(11Z)/20:4(5Z,8Z,11Z,14Z)/20:4(5Z,8Z,11Z,14Z)); TG(18:2(9Z,12Z)/20:0/20:0); TG(18:2(9Z,12Z)/20:0/20:1(11Z)); TG(18:2(9Z,12Z)/20:0/20:4(5Z,8Z,11Z,14Z)); TG(18:2(9Z,12Z)/20:1(11Z)/20:1(11Z)); TG(18:2(9Z,12Z)/20:1(11Z)/20:4(5Z,8Z,11Z,14Z)); TG(18:2(9Z,12Z)/18:2(9Z,12Z)/20:0); TG(18:2(9Z,12Z)/18:2(9Z,12Z)/20:1(11Z)); TG(18:2(9Z,12Z)/18:2(9Z,12Z)/18:2(9Z,12Z)); TG(18:2(9Z,12Z)/18:2(9Z,12Z)/20:4(5Z,8Z,11Z,14Z)); TG(18:2(9Z,12Z)/20:4(5Z,8Z,11Z,14Z)/20:4(5Z,8Z,11Z,14Z)); TG(20:4(5Z,8Z,11Z,14Z)/20:4(5Z,8Z,11Z,14Z)/20:4(5Z,8Z,11Z,14Z)); TG(16:0/14:0/16:0); TG(16:0/14:0/16:1(9Z)); TG(16:0/14:0/18:0); TG(16:0/14:0/18:1(9Z)); TG(16:0/14:0/18:2(9Z,12Z)); TG(16:0/16:0/18:1(11Z)); TG(16:0/16:0/18:3(9Z,12Z,15Z)); TG(16:0/16:0/22:6(4Z,7Z,10Z,13Z,16Z,19Z)); TG(16:1(9Z)/14:0/16:1(9Z)); TG(16:1(9Z)/14:0/18:1(11Z)); TG(16:1(9Z)/14:0/18:1(9Z)); TG(16:1(9Z)/14:0/18:2(9Z,12Z)); TG(16:1(9Z)/16:0/18:1(11Z)); TG(16:1(9Z)/16:0/18:3(9Z,12Z,15Z)); TG(16:1(9Z)/18:0/18:1(11Z)); TG(18:0/14:0/16:1(9Z)); TG(18:0/14:0/18:0); TG(18:0/14:0/18:1(11Z)); TG(18:0/14:0/18:1(9Z)); TG(18:0/14:0/18:2(9Z,12Z)); TG(18:0/16:0/18:1(11Z)); TG(18:0/16:0/18:3(9Z,12Z,15Z)); TG(18:0/18:0/18:1(11Z)); TG(18:1(11Z)/14:0/18:1(11Z)); TG(18:1(11Z)/14:0/18:1(9Z)); TG(18:1(11Z)/14:0/18:2(9Z,12Z)); TG(18:1(11Z)/16:0/18:1(11Z)); TG(18:1(11Z)/16:0/18:1(9Z)); TG(18:1(11Z)/16:0/18:2(9Z,12Z)); TG(18:1(11Z)/16:0/18:3(9Z,12Z,15Z)); TG(18:1(11Z)/16:0/20:4(5Z,8Z,11Z,14Z)); TG(18:1(11Z)/16:1(9Z)/18:1(11Z)); TG(18:1(11Z)/16:1(9Z)/18:1(9Z)); TG(18:1(11Z)/16:1(9Z)/18:2(9Z,12Z)); TG(18:1(11Z)/18:0/18:1(11Z)); TG(18:1(11Z)/18:0/18:1(9Z)); TG(18:1(11Z)/18:0/18:2(9Z,12Z)); TG(18:1(9Z)/14:0/18:1(9Z)); TG(18:1(9Z)/14:0/18:2(9Z,12Z)); TG(18:1(9Z)/14:0/20:4(5Z,8Z,11Z,14Z)); TG(18:1(9Z)/16:0/18:3(9Z,12Z,15Z)); TG(18:1(9Z)/16:0/20:2(11Z,14Z)); TG(18:1(9Z)/16:0/20:5(5Z,8Z,11Z,14Z,17Z)); TG(18:1(9Z)/16:0/22:5(7Z,10Z,13Z,16Z,19Z)); TG(18:1(9Z)/16:0/22:6(4Z,7Z,10Z,13Z,16Z,19Z)); TG(18:1(9Z)/18:0/18:3(9Z,12Z,15Z)); TG(18:1(9Z)/18:1(11Z)/18:1(9Z)); TG(18:1(9Z)/18:1(11Z)/18:2(9Z,12Z)); TG(18:1(9Z)/18:1(9Z)/18:3(6Z,9Z,12Z)); TG(18:1(9Z)/18:1(9Z)/18:3(9Z,12Z,15Z)); TG(18:1(9Z)/18:1(9Z)/20:2(11Z,14Z)); TG(18:1(9Z)/18:1(9Z)/20:3(5Z,8Z,11Z)); TG(18:1(9Z)/18:1(9Z)/20:3(8Z,11Z,14Z)); TG(18:1(9Z)/18:1(9Z)/20:5(5Z,8Z,11Z,14Z,17Z)); TG(18:1(9Z)/18:1(9Z)/22:6(4Z,7Z,10Z,13Z,16Z,19Z)); TG(18:1(9Z)/18:1(9Z)/22:1(13Z)); TG(18:1(9Z)/18:1(9Z)/22:4(7Z,10Z,13Z,16Z)); TG(18:1(9Z)/18:1(9Z)/22:5(7Z,10Z,13Z,16Z,19Z)); TG(18:2(9Z,12Z)/16:0/22:5(7Z,10Z,13Z,16Z,19Z)); TG(18:2(9Z,12Z)/14:0/18:2(9Z,12Z)); TG(18:2(9Z,12Z)/14:0/18:3(9Z,12Z,15Z)); TG(18:2(9Z,12Z)/14:0/20:4(5Z,8Z,11Z,14Z)); TG(18:2(9Z,12Z)/16:0/18:3(9Z,12Z,15Z)); TG(18:2(9Z,12Z)/16:0/20:2(11Z,14Z)); TG(18:2(9Z,12Z)/16:0/20:5(5Z,8Z,11Z,14Z,17Z)); TG(18:2(9Z,12Z)/16:0/22:6(4Z,7Z,10Z,13Z,16Z,19Z)); TG(18:2(9Z,12Z)/18:0/18:3(9Z,12Z,15Z)); TG(18:2(9Z,12Z)/18:0/22:6(4Z,7Z,10Z,13Z,16Z,19Z)); TG(18:2(9Z,12Z)/18:1(11Z)/18:2(9Z,12Z)); TG(18:2(9Z,12Z)/18:1(11Z)/20:4(5Z,8Z,11Z,14Z)); TG(18:2(9Z,12Z)/18:1(9Z)/18:3(6Z,9Z,12Z)); TG(18:2(9Z,12Z)/18:1(9Z)/18:3(9Z,12Z,15Z)); TG(18:2(9Z,12Z)/18:1(9Z)/20:5(5Z,8Z,11Z,14Z,17Z)); TG(18:2(9Z,12Z)/18:1(9Z)/20:2(11Z,14Z)); TG(18:2(9Z,12Z)/18:1(9Z)/20:3(8Z,11Z,14Z)); TG(18:2(9Z,12Z)/18:1(9Z)/22:4(7Z,10Z,13Z,16Z)); TG(18:2(9Z,12Z)/18:1(9Z)/22:5(7Z,10Z,13Z,16Z,19Z)); TG(18:2(9Z,12Z)/18:1(9Z)/22:6(4Z,7Z,10Z,13Z,16Z,19Z)); TG(18:2(9Z,12Z)/18:2(9Z,12Z)/18:3(6Z,9Z,12Z)); TG(18:2(9Z,12Z)/18:2(9Z,12Z)/18:3(9Z,12Z,15Z)); TG(18:2(9Z,12Z)/18:2(9Z,12Z)/20:2(11Z,14Z)); TG(18:2(9Z,12Z)/18:2(9Z,12Z)/20:3(8Z,11Z,14Z)); TG(18:2(9Z,12Z)/18:2(9Z,12Z)/20:5(5Z,8Z,11Z,14Z,17Z)); TG(18:2(9Z,12Z)/18:2(9Z,12Z)/22:4(7Z,10Z,13Z,16Z)); TG(18:2(9Z,12Z)/18:2(9Z,12Z)/22:5(7Z,10Z,13Z,16Z,19Z)); TG(18:2(9Z,12Z)/18:2(9Z,12Z)/22:6(4Z,7Z,10Z,13Z,16Z,19Z)); TG(18:3(9Z,12Z,15Z)/14:0/18:3(9Z,12Z,15Z)); TG(18:3(9Z,12Z,15Z)/14:0/22:6(4Z,7Z,10Z,13Z,16Z,19Z)); TG(18:3(9Z,12Z,15Z)/16:0/18:3(9Z,12Z,15Z)); TG(18:3(9Z,12Z,15Z)/16:0/22:6(4Z,7Z,10Z,13Z,16Z,19Z)); TG(18:3(9Z,12Z,15Z)/18:0/18:3(9Z,12Z,15Z)); TG(18:3(9Z,12Z,15Z)/18:1(11Z)/18:3(9Z,12Z,15Z)); TG(18:3(9Z,12Z,15Z)/18:1(9Z)/18:3(9Z,12Z,15Z)); TG(18:3(9Z,12Z,15Z)/18:1(9Z)/20:5(5Z,8Z,11Z,14Z,17Z)); TG(18:3(9Z,12Z,15Z)/18:1(9Z)/22:5(7Z,10Z,13Z,16Z,19Z)); TG(18:3(9Z,12Z,15Z)/18:1(9Z)/22:6(4Z,7Z,10Z,13Z,16Z,19Z)); TG(18:3(9Z,12Z,15Z)/18:2(9Z,12Z)/18:3(9Z,12Z,15Z)); TG(18:3(9Z,12Z,15Z)/18:2(9Z,12Z)/20:5(5Z,8Z,11Z,14Z,17Z)); TG(18:3(9Z,12Z,15Z)/18:2(9Z,12Z)/22:5(7Z,10Z,13Z,16Z,19Z)); TG(18:3(9Z,12Z,15Z)/18:2(9Z,12Z)/22:6(4Z,7Z,10Z,13Z,16Z,19Z)); TG(18:3(9Z,12Z,15Z)/18:3(9Z,12Z,15Z)/22:5(7Z,10Z,13Z,16Z,19Z)); TG(18:3(9Z,12Z,15Z)/18:3(9Z,12Z,15Z)/22:6(4Z,7Z,10Z,13Z,16Z,19Z)); TG(18:3(9Z,12Z,15Z)/20:4(5Z,8Z,11Z,14Z)/18:3(9Z,12Z,15Z)); TG(18:3(9Z,12Z,15Z)/20:4(5Z,8Z,11Z,14Z)/20:5(5Z,8Z,11Z,14Z,17Z)); TG(18:3(9Z,12Z,15Z)/20:4(5Z,8Z,11Z,14Z)/22:5(7Z,10Z,13Z,16Z,19Z)); TG(18:3(9Z,12Z,15Z)/20:4(5Z,8Z,11Z,14Z)/22:6(4Z,7Z,10Z,13Z,16Z,19Z)); TG(20:4(5Z,8Z,11Z,14Z)/14:0/18:3(9Z,12Z,15Z)); TG(20:4(5Z,8Z,11Z,14Z)/14:0/20:4(5Z,8Z,11Z,14Z)); TG(20:4(5Z,8Z,11Z,14Z)/16:0/18:3(9Z,12Z,15Z)); TG(20:4(5Z,8Z,11Z,14Z)/16:0/22:6(4Z,7Z,10Z,13Z,16Z,19Z)); TG(20:4(5Z,8Z,11Z,14Z)/18:0/18:3(9Z,12Z,15Z)); TG(20:4(5Z,8Z,11Z,14Z)/18:1(11Z)/20:4(5Z,8Z,11Z,14Z)); TG(20:4(5Z,8Z,11Z,14Z)/18:1(9Z)/18:3(9Z,12Z,15Z)); TG(20:4(5Z,8Z,11Z,14Z)/18:1(9Z)/20:5(5Z,8Z,11Z,14Z,17Z)); TG(20:4(5Z,8Z,11Z,14Z)/18:1(9Z)/22:5(7Z,10Z,13Z,16Z,19Z)); TG(20:4(5Z,8Z,11Z,14Z)/18:1(9Z)/22:6(4Z,7Z,10Z,13Z,16Z,19Z)); TG(20:4(5Z,8Z,11Z,14Z)/18:2(9Z,12Z)/18:3(9Z,12Z,15Z)); TG(20:4(5Z,8Z,11Z,14Z)/18:2(9Z,12Z)/20:5(5Z,8Z,11Z,14Z,17Z)); TG(20:4(5Z,8Z,11Z,14Z)/18:2(9Z,12Z)/22:5(7Z,10Z,13Z,16Z,19Z)); TG(20:4(5Z,8Z,11Z,14Z)/18:2(9Z,12Z)/22:6(4Z,7Z,10Z,13Z,16Z,19Z)); TG(20:4(5Z,8Z,11Z,14Z)/20:4(5Z,8Z,11Z,14Z)/18:3(9Z,12Z,15Z)); TG(20:4(5Z,8Z,11Z,14Z)/20:4(5Z,8Z,11Z,14Z)/22:6(4Z,7Z,10Z,13Z,16Z,19Z)); TG(20:5(5Z,8Z,11Z,14Z,17Z)/18:1(9Z)/20:5(5Z,8Z,11Z,14Z,17Z)); TG(20:5(5Z,8Z,11Z,14Z,17Z)/18:1(9Z)/22:5(7Z,10Z,13Z,16Z,19Z)); TG(20:5(5Z,8Z,11Z,14Z,17Z)/18:1(9Z)/22:6(4Z,7Z,10Z,13Z,16Z,19Z)); TG(20:5(5Z,8Z,11Z,14Z,17Z)/18:2(9Z,12Z)/20:5(5Z,8Z,11Z,14Z,17Z)); TG(20:5(5Z,8Z,11Z,14Z,17Z)/18:2(9Z,12Z)/22:5(7Z,10Z,13Z,16Z,19Z)); TG(20:5(5Z,8Z,11Z,14Z,17Z)/18:2(9Z,12Z)/22:6(4Z,7Z,10Z,13Z,16Z,19Z)); TG(20:5(5Z,8Z,11Z,14Z,17Z)/18:3(9Z,12Z,15Z)/20:5(5Z,8Z,11Z,14Z,17Z)); TG(20:5(5Z,8Z,11Z,14Z,17Z)/18:3(9Z,12Z,15Z)/22:5(7Z,10Z,13Z,16Z,19Z)); TG(20:5(5Z,8Z,11Z,14Z,17Z)/18:3(9Z,12Z,15Z)/22:6(4Z,7Z,10Z,13Z,16Z,19Z)); TG(22:5(7Z,10Z,13Z,16Z,19Z)/16:0/22:5(7Z,10Z,13Z,16Z,19Z)); TG(22:5(7Z,10Z,13Z,16Z,19Z)/16:0/22:6(4Z,7Z,10Z,13Z,16Z,19Z)); TG(22:5(7Z,10Z,13Z,16Z,19Z)/18:1(9Z)/22:5(7Z,10Z,13Z,16Z,19Z)); TG(22:5(7Z,10Z,13Z,16Z,19Z)/18:1(9Z)/22:6(4Z,7Z,10Z,13Z,16Z,19Z)); TG(22:5(7Z,10Z,13Z,16Z,19Z)/18:2(9Z,12Z)/22:5(7Z,10Z,13Z,16Z,19Z)); TG(22:5(7Z,10Z,13Z,16Z,19Z)/18:2(9Z,12Z)/22:6(4Z,7Z,10Z,13Z,16Z,19Z)); TG(22:5(7Z,10Z,13Z,16Z,19Z)/18:3(9Z,12Z,15Z)/22:5(7Z,10Z,13Z,16Z,19Z)); TG(22:5(7Z,10Z,13Z,16Z,19Z)/18:3(9Z,12Z,15Z)/22:6(4Z,7Z,10Z,13Z,16Z,19Z)); TG(22:5(7Z,10Z,13Z,16Z,19Z)/20:4(5Z,8Z,11Z,14Z)/22:5(7Z,10Z,13Z,16Z,19Z)); TG(22:5(7Z,10Z,13Z,16Z,19Z)/20:4(5Z,8Z,11Z,14Z)/22:6(4Z,7Z,10Z,13Z,16Z,19Z)); TG(22:5(7Z,10Z,13Z,16Z,19Z)/20:5(5Z,8Z,11Z,14Z,17Z)/22:5(7Z,10Z,13Z,16Z,19Z)); TG(22:5(7Z,10Z,13Z,16Z,19Z)/20:5(5Z,8Z,11Z,14Z,17Z)/22:6(4Z,7Z,10Z,13Z,16Z,19Z)); TG(22:5(7Z,10Z,13Z,16Z,19Z)/22:5(7Z,10Z,13Z,16Z,19Z)/22:6(4Z,7Z,10Z,13Z,16Z,19Z)); TG(22:6(4Z,7Z,10Z,13Z,16Z,19Z)/16:1(9Z)/22:6(4Z,7Z,10Z,13Z,16Z,19Z)); TG(22:6(4Z,7Z,10Z,13Z,16Z,19Z)/18:0/22:6(4Z,7Z,10Z,13Z,16Z,19Z)); TG(22:6(4Z,7Z,10Z,13Z,16Z,19Z)/18:2(9Z,12Z)/22:6(4Z,7Z,10Z,13Z,16Z,19Z)); TG(22:6(4Z,7Z,10Z,13Z,16Z,19Z)/18:3(9Z,12Z,15Z)/22:6(4Z,7Z,10Z,13Z,16Z,19Z)); TG(22:6(4Z,7Z,10Z,13Z,16Z,19Z)/20:4(5Z,8Z,11Z,14Z)/22:6(4Z,7Z,10Z,13Z,16Z,19Z)); TG(22:6(4Z,7Z,10Z,13Z,16Z,19Z)/20:5(5Z,8Z,11Z,14Z,17Z)/22:6(4Z,7Z,10Z,13Z,16Z,19Z)); TG(22:6(4Z,7Z,10Z,13Z,16Z,19Z)/22:5(7Z,10Z,13Z,16Z,19Z)/22:6(4Z,7Z,10Z,13Z,16Z,19Z)); TG(22:6(4Z,7Z,10Z,13Z,16Z,19Z)/22:6(4Z,7Z,10Z,13Z,16Z,19Z)/22:6(4Z,7Z,10Z,13Z,16Z,19Z)); TG(8:0/8:0/8:0); TG(12:0/12:0/12:0); TG(15:0/16:0/20:2(11Z,14Z)); TG(15:0/16:0/20:3(8Z,11Z,14Z)); TG(15:0/16:0/20:4(5Z,8Z,11Z,14Z)); TG(15:0/18:0/18:2(9Z,12Z)); TG(15:0/18:0/18:3(9Z,12Z,15Z)); TG(15:0/18:1(9Z)/16:0); TG(15:0/18:1(9Z)/16:1(9Z)); TG(15:0/18:1(9Z)/18:1(9Z)); TG(15:0/18:1(9Z)/18:2(9Z,12Z)); TG(15:0/18:1(9Z)/18:3(9Z,12Z,15Z)); TG(15:0/18:2(9Z,12Z)/16:0); TG(15:0/18:2(9Z,12Z)/18:2(9Z,12Z)); TG(15:0/20:0/14:1(9Z)); TG(15:0/20:1(11Z)/14:0)

Gene Ontology:
Component: chylomicron; plasma lipoprotein particle; protein-lipid complex; macromolecular complex
Function: enzyme activator activity; enzyme regulator activity
Process: establishment of localization; transport; lipid metabolic process; primary metabolic process; metabolic process; lipid transport

References:
PMID 15489334, PMID 10391210, PMID 6328445, PMID 3030808, PMID 6593704, PMID 3558370, PMID 2415514, PMID 6546757, PMID 3014272, PMID 6706938, PMID 194244, PMID 11310852, PMID 1555583, PMID 8112221, PMID 3944271, PMID 8490626, PMID 1782747, PMID 7923858, PMID 8323539